raltitrexed
Mus musculus, Comparative Toxicogenomics Database, MeSH C068874

Effects on cell and tissue processes:
- raltitrexed results in increased apoptotic process, in Intestines, Epithelial Cells (PMID 9050858)
- Thymidine inhibits the reaction [raltitrexed results in increased apoptotic process], in Intestines, Epithelial Cells (PMID 9050858)
